Reaction: formate (MNXM39) + Alkanes (MNXM491185) + 2 NADP(+) (MNXM5) + H2O (WATER) = a long-chain fatty aldehyde (MNXM726973) + O2 (MNXM735438) + 2 NADPH (MNXM738702)
Not balanced or not checked.
Compounds:
- formate (MNXM39; chebi:15740), CHO2, charge -1, SMILES [H]C(=O)[O-]
- Alkanes (MNXM491185; seedM:cpd22334), CH3*, charge 0, SMILES [*]C([H])([H])[H]
- NADP(+) (MNXM5; chebi:58349), C21H25N7O17P3, charge -3, SMILES NC(=O)C1=CC=C[N+]([C@@H]2O[C@H](COP(=O)([O-])OP(=O)([O-])OC[C@H]3O[C@@H](N4C=NC5=C4N=CN=C5N)[C@H](OP(=O)([O-])[O-])[C@@H]3O)[C@@H](O)[C@H]2O)=C1
- H2O (WATER; mnx:WATER), H2O, charge 0, SMILES [H]O[H]
- a long-chain fatty aldehyde (MNXM726973; metacycM:Long-Chain-Aldehydes), C13H25O*, charge 0, SMILES [*]CCCCCCCCCCCCC=O
- O2 (MNXM735438; chebi:15379), O2, charge 0, SMILES O=O
- NADPH (MNXM738702; chebi:57783), C21H26N7O17P3, charge -4, SMILES NC(=O)C1=CN([C@@H]2O[C@H](COP(=O)([O-])OP(=O)([O-])OC[C@H]3O[C@@H](N4C=NC5=C4N=CN=C5N)[C@H](OP(=O)([O-])[O-])[C@@H]3O)[C@@H](O)[C@H]2O)C=CC1

The same reaction in each source database:
- ModelSEED: 2 NADPH + O2 + H+ + Long-Chain-Aldehydes = H2O + 2 NADP + Formate + Alkanes

Names: RXN-13262.c; aldehyde oxygenase (deformylating)
EC numbers: 4.1.99.5 (aldehyde oxygenase (deformylating))
Source identifiers: ModelSEED rxn23516
MetaNetX MNXR176645
